N-(carboxyaminomethyl)urea + 2 H(+) = N-(aminomethyl)urea + CO2
Rhea reaction RHEA:11704

Left side:
- N-(carboxyaminomethyl)urea [N-(carboxylatoaminomethyl)urea]: CHEBI:57415; formula C3H6N3O3, charge -1; SMILES NC(=O)NCNC(=O)[O-]
- 2 x H(+) [hydron]: CHEBI:15378; formula H, charge 1; SMILES [H+]
Right side:
- N-(aminomethyl)urea [N-(ammoniomethyl)urea]: CHEBI:57431; formula C2H8N3O, charge 1; SMILES NC(=O)NC[NH3+]
- CO2 [carbon dioxide]: CHEBI:16526; formula CO2, charge 0; SMILES O=C=O
Reaction SMILES (left to right): NC(=O)NCNC(=O)[O-].[H+].[H+]>>NC(=O)NC[NH3+].O=C=O
Status: approved, chemically balanced.
Cross-references: MetaCyc RXN-13200; KEGG R05171
Comment: This reaction can occur spontaneously. RHEA:11704 part of RHEA:15929 Published in: Jahns, T., Schepp, R., Kaltwasser, H. Purification and characterisation of an enzyme from a strain of Ochrobactrum anthroπ that degrades condensation products of urea and formaldehyde (ureaform). Can. J. Microbiol. 43 (1997) 1111–1117. DOI: 10.1139/m97-159 Koivunen, M.E., Morisseau, C., Newman, J.W., Horwath, W.R. and Hammock, B.D. Purification and characterization of a methylene urea-hydrolyzing enzyme from Rhizobium radiobacter (Agrobacterium tumefaciens). Soil Biol. Biochem. 35 (2003) 1433–1442. DOI: 10.1016/S0038-0717(03)00237-2
